Kinase: Prkab1 (protein kinase, AMP-activated, beta 1 non-catalytic subunit)
Species: Mus musculus
Database: PhosphoSitePlus kinase-substrate dataset
Notation: residue and position, then seven residues on each side, with modifiable residues in lower case

Substrates (3):
- Ark2n (arkadia (RNF111) N-terminal like PKA signaling regulator 2N): S67 MELRRDssEsQLAst in RNF111_N (in vivo and in vitro, human kinase)
- Stim1 (stromal interaction molecule 1): S257 GLHRAEQsLHDLQER (in vivo); S521 rDLtHsDsEssLHMs (in vivo)
- Skp2 (S-phase kinase-associated protein 2): S256 ATLLSSCsRLDELNL (in vitro, human kinase)
